Organism: Mus musculus
Source: CORUM 5.0

Subunits:
1. Itgb1
2. Prkd1
3. Rap1a

Complex: Itgb1-Rap1a-Prkd1 complex